Class: enzyme

Members:
delta 4-desaturase, sphingolipid 1: DEGS1 (delta 4-desaturase, sphingolipid 1)
delta 4-desaturase, sphingolipid 2: DEGS2 (delta 4-desaturase, sphingolipid 2)

Target family: Sphingolipid Δ4-desaturase